Indoramin
Homo sapiens, Comparative Toxicogenomics Database, MeSH D007217

Indoramin binds to protein:
- ADRA1A (PMID 7536677)

Effects on cell and tissue processes:
- Indoramin results in decreased regulation of blood pressure, in Cardiovascular System (PMID 6365463)
- Indoramin results in decreased regulation of heart rate, in Heart (PMID 6365463)
